Pathway: riboflavin biosynthesis
Organism: Salmonella newport (strain SL254)

Class: Cofactor biosynthesis

Sub-pathway: 2-hydroxy-3-oxobutyl phosphate from D-ribulose 5-phosphate
Step 1 of 1: 3,4-dihydroxy-2-butanone 4-phosphate synthase, gene ribB (SNSL254_A3453), UniProt B4T665, EC 4.1.99.12
  D-ribulose 5-phosphate = (2S)-2-hydroxy-3-oxobutyl phosphate + formate + H(+) [RHEA:18457]
  Cofactors: Mg(2+), Mn(2+)
  Function: Catalyzes the conversion of D-ribulose 5-phosphate to formate and 3,4-dihydroxy-2-butanone 4-phosphate.
  Evidence for the pathway: by sequence model

Sub-pathway: riboflavin from 2-hydroxy-3-oxobutyl phosphate and 5-amino-6-(D-ribitylamino)uracil
Step 1 of 2: 6,7-dimethyl-8-ribityllumazine synthase, gene ribH (SNSL254_A0464), UniProt B4SWQ9, EC 2.5.1.78
  (2S)-2-hydroxy-3-oxobutyl phosphate + 5-amino-6-(D-ribitylamino)uracil = 6,7-dimethyl-8-(1-D-ribityl)lumazine + phosphate + 2 H2O + H(+) [RHEA:26152]
  Evidence for the pathway: by sequence model
